RHEA:31835: TDP-4-oxo-6-deoxy-alpha-D-glucose-3,4-oxoisomerase (dTDP-3-dehydro-6-deoxy-alpha-D-galactopyranose-forming)

Enzyme classification: EC 5.3.2.3, TDP-4-oxo-6-deoxy-alpha-D-glucose-3,4-oxoisomerase (dTDP-3-dehydro-6-deoxy-alpha-D-galactopyranose-forming)
Equation: dTDP-4-dehydro-6-deoxy-alpha-D-glucose = dTDP-3-dehydro-6-deoxy-alpha-D-galactose
Left side:
- dTDP-4-dehydro-6-deoxy-alpha-D-glucose [dTDP-4-dehydro-6-deoxy-α-D-glucose(2−)]: CHEBI:57649; formula C16H22N2O15P2, charge -2; SMILES Cc1cn([C@H]2C[C@H](O)[C@@H](COP(=O)([O-])OP(=O)([O-])O[C@H]3O[C@H](C)C(=O)[C@H](O)[C@H]3O)O2)c(=O)[nH]c1=O
Right side:
- dTDP-3-dehydro-6-deoxy-alpha-D-galactose [dTDP-3-dehydro-6-deoxy-α-D-galactose(2−)]: CHEBI:63303; formula C16H22N2O15P2, charge -2; SMILES Cc1cn([C@H]2C[C@H](O)[C@@H](COP(=O)([O-])OP(=O)([O-])O[C@H]3O[C@H](C)[C@H](O)C(=O)[C@H]3O)O2)c(=O)[nH]c1=O
Reaction SMILES (left to right): CC1=CN([C@H]2C[C@H](O)[C@@H](COP(=O)([O-])OP(=O)([O-])O[C@H]3O[C@H](C)C(=O)[C@H](O)[C@H]3O)O2)C(=O)NC1=O>>CC1=CN([C@H]2C[C@H](O)[C@@H](COP(=O)([O-])OP(=O)([O-])O[C@H]3O[C@H](C)[C@H](O)C(=O)[C@H]3O)O2)C(=O)NC1=O
Status: approved, chemically balanced.
Cross-references: MetaCyc RXN-12839; KEGG R09904

Enzymes curated in Swiss-Prot (2 proteins, 2 organisms):
- Aneurinibacillus thermoaerophilus: fdtA, TDP-4-oxo-6-deoxy-alpha-D-glucose-3,4-oxoisomerase (Q6T1W8; experimental; PMID:12740380, PMID:17459872)
- Streptomyces ravidus: ravIM, dTDP-4-oxo-6-deoxy-alpha-D-glucose-3,4-oxoisomerase (D1H0I6; physiological direction left-to-right; experimental; PMID:21264378)

Literature: PMID:17459872, PMID:12740380
